Pathway figure: An integrated shell biorefinery process for upcycling SSW-derived chitin into NCCs
Paper: Upcycling chitin-containing waste into organonitrogen chemicals via an integrated process. Xiaoqiang Ma, et al. Proc Natl Acad Sci U S A. 2020 Apr 7;117(14):7719-7728. PMC7149430, Fig. 1
Possible Homo sapiens genes, matched automatically to the figure's text: NAGA, MT-CO2, PTS, TYR

Caption: An integrated shell biorefinery process for upcycling SSW-derived chitin into NCCs. During pretreatment of SSW into water-soluble chitin hydrolysates, SSW was first demineralized by using diluted acid, which partially removed proteins. The SSW-derived chitin was further depolymerized into water-soluble GlcNAc and its oligomers via a ball-milling H2SO4-catalyzed process, generating chitin hydrolysates mixed with protein hydrolysates. A one-pot enzymatic/fermentative process was performed to produce tyrosine and/or l-DOPA by using engineered E. coli from the unpurified SSW-derived hydrolysates as the sole carbon and nitrogen source. The biosynthetic pathway of tyrosine and l-DOPA from GlcNAc and (GlcNAc)2 is shown. Solid blue lines with arrowhead indicate a one-step enzymatic reaction, while a multiple-step pathway is indicated by the dotted blue line with arrowhead. To enzymatically convert GlcNAc oligomers (n ≥ 4) to fermentable GlcNAc, (GlcNAc)2 or (GlcNAc)3, a small amount of chitinase was added into the culture medium upon inoculation. Gene hapBC coding p-hydroxyphenylacetate 3-hydroxylase was from E. coli W strain (GenBank no. WP_000801473.1).
